A KEGG ortholog group

Reactions catalysed:
- Prostaglandin H2 <=> Prostaglandin D2 (R02266)

Pathways:
- Arachidonic acid metabolism (map00590)
- Metabolic pathways (map01100)

Functional classification:
- Enzymes > 5. Isomerases > 5.3  Intramolecular oxidoreductases > 5.3.99  Other intramolecular oxidoreductases > 5.3.99.2  prostaglandin-D synthase

This ortholog is prostaglandin-H2 D-isomerase.
KEGG ortholog K01830
Symbol: PTGDS
EC: 5.3.99.2

Genes in model organisms:
- Homo sapiens (human): HPGDS, PTGDS
- Mus musculus (house mouse): Ptgds
- Rattus norvegicus (rat): Ptgds
- Danio rerio (zebrafish): ptgdsb.1, ptgdsb.2, zgc:153704

Cross-references:
- GO: 0004667

References:
- White DM et al. Structure and chromosomal localization of the human gene for a brain form of prostaglandin D2 synthase. J Biol Chem 267:23202-8 (1992) PMID:1385416
- Zhou Y et al. Structure-function analysis of human l-prostaglandin D synthase bound with fatty acid molecules. FASEB J 24:4668-77 (2010) doi:10.1096/fj.10-164863
